Candidate Homo sapiens genes, from OCR of the figure and alias matching: CTNNB1, APC, PI3

Caption: GSK3 regulates a variety of pathways involved in neurodevelopment. Active GSK3 regulates the canonical Wnt pathway by remaining bound to the Wnt/β-catenin destruction complex that includes APC and Axin. This complex targets β-catenin for proteasomal degradation. Inhibitory phosyphorylation of GSK3 releases β-catenin from the complex. It is then recruited to the nucleus by TCF/LEF where it induces gene transcription. GSK3β is known to phosphorylate and inhibit Notch, resulting in the inhibition of many Notch target genes. This inhibitory phosphorylation is reversed when Wnt1 is present. Inhibitory phosphorylation is induced by a number of kinases. The PI3/Akt pathway regulates GSK-3 activity by inducing inhibitory serine-phosphorylation. FMRP is deficient in Fragile X syndrome and is normally responsible for regulating mRNA transcription of metabotropic glutamate receptor-5 (mGluR5) and GSK3. It has been shown that inhibition of mGluR5 leads to the inhibition of GSK3. In addition to regulating neurodevelopmental pathways, it has been shown that GSK3 is also involved in pathways that promote inflammation. GSK3 induces IL-6 production, leading to the subsequent phosphorylation of Jak2/STAT3.
Paper: The role of glycogen synthase kinase-3 signaling in neurodevelopment and fragile X syndrome. Samantha Portis, et al. Int J Physiol Pathophysiol Pharmacol. 2012;4(3):140-148. PMC3466494, F1
Pathway figure: GSK3 regulates a variety of pathways involved in neurodevelopment
